EC 2.3.1.253: phloroglucinol synthase

Class: Transferases (EC 2.-.-.-) > Acyltransferases (EC 2.3.-.-) > Transferring groups other than amino-acyl groups (EC 2.3.1.-)
Reaction catalysed:
- 3 malonyl-CoA + 3 H(+) = 1,3,5-trihydroxybenzene + 3 CO2 + 3 CoA
Rhea reactions: 3 malonyl-CoA + 3 H(+) = 1,3,5-trihydroxybenzene + 3 CO2 + 3 CoA (RHEA:50380)
Comments:
- The enzyme, characterized from the bacterium Pseudomonas protegens Pf-5, is a type III polyketide synthase.
- The mechanism involves the cyclization of an activated 3,5-dioxoheptanedioate intermediate.
- The enzyme exhibits broad substrate specificity, and can accept C4-C12 aliphatic acyl-CoAs and phenylacetyl-CoA as the starter molecules, forming C(6)-polyoxoalkylated alpha-pyrones by sequential condensation with malonyl-CoA.
Pathways recorded on its proteins:
- Antibiotic biosynthesis (2)

Swiss-Prot proteins (2 in 2 organisms):
- Pseudomonas fluorescens: phlD (Q51725)
- Pseudomonas fluorescens (strain ATCC BAA-477 / NRRL B-23932 / Pf-5): phlD (Q4K418)
